Organism: Escherichia coli K-12 MG1655
General function: cellular response to DNA damage stimulus

Gene Ontology:
Function: cellular response to DNA damage stimulus

Protein: Uncharacterized protein YjiX (yjiX, b4353, UniProt P0ADC8)